Pathway figure: ADA-308 disrupts androgen signaling by binding to the androgen receptor (AR), preventing natural androgens from binding
Paper: Molecular pathways in reproductive cancers: a focus on prostate and ovarian cancer. Ayodeji Folorunsho Ajayi, et al. Cancer Cell Int. 2025;25(NA). PMC11792371, F2

Caption: ADA-308 disrupts androgen signaling by binding to the androgen receptor (AR), preventing natural androgens from binding. In normal processes, androgen binding initiates AR nuclear translocation and subsequent AR-mediated signaling. However, when ADA-308 occupies the androgen binding site, it inhibits AR activity, effectively blocking the signaling pathway activated by androgens. This mechanism showcases ADA-308’s potential therapeutic role in conditions driven by androgen excess. The graph in Fig. 2 illustrates these steps clearly, emphasizing the competitive nature of ADA-308 in relation to androgen binding and its impact on AR signaling
